Teprotide
KEGG compound C11712

## Properties
- Formula: C53H76N14O12
- Exact mass: 1100.5767
- Mol weight: 1101.2571
- Sequence: pyroGlu Trp Pro Arg Pro Gln Ile Pro Pro
- Type: Peptide

## Pathways
- Renin-angiotensin system inhibitors (map07217)

## Comment
- Same as: D06076

## Cross-references
- CAS: 35115-60-7
- PubChem: 13877
- ChEBI: 9444
- NIKKAJI: J17.852G
